L-ornithine:2-oxo-acid aminotransferase
KEGG reaction R01343

Equation:
L-Ornithine + 2-Oxo acid <=> L-Glutamate 5-semialdehyde + L-Amino acid

Compounds:
- L-Ornithine (C00077, C5H12N2O2)
- L-Amino acid (C00151, C2H4NO2R)
- 2-Oxo acid (C00161, C2HO3R)
- L-Glutamate 5-semialdehyde (C01165, C5H9NO3)

Substrate-product pairs:
- L-Amino acid / 2-Oxo acid (RC00025)
- L-Ornithine / L-Glutamate 5-semialdehyde (RC00062)

Enzymes:
- ornithine aminotransferase (EC 2.6.1.13)

Cross-references:
- RHEA: 13880
